hsa-miR-127
Organism: Homo sapiens
Identifier: MIMAT0000446

Regulation collected from pathway and interaction resources:
1. ESRRG (Estrogen-related receptor gamma) induces transcription of hsa-miR-127 [ExTRI, GEREDB, TransmiR; PMID 18776219, 19946636]
2. NR0B2 (Nuclear receptor subfamily 0 group B member 2) represses transcription of hsa-miR-127 [ExTRI, GEREDB, TransmiR; PMID 18776219, 19946636]
3. HIF1A (Hypoxia-inducible factor 1-alpha) regulates transcription of hsa-miR-127 [TransmiR; PMID 22962609]
4. JUN (Transcription factor Jun) activates (majority of sources) or inhibits hsa-miR-127 [ExTRI, TransmiR; PMID 23762330]
5. NFKB1 (Nuclear factor NF-kappa-B p105 subunit) induces transcription of hsa-miR-127 [TransmiR; PMID 27869168]
6. TP53 (Cellular tumor antigen p53) induces transcription of hsa-miR-127 [ExTRI, TransmiR; PMID 23762330]